The Structural Pathway of Interleukin 1 (IL-1) Initiated Signaling Reveals Mechanisms of Oncogenic Mutations and SNPs in Inflammation and Cancer
The Structural Pathway of Interleukin 1 (IL-1) Initiated Signaling Reveals Mechanisms of Oncogenic Mutations and SNPs in Inflammation and Cancer. Saliha Ece Acuner Ozbabacan, et al. PLoS Comput Biol. 2014 Feb;10(2):e1003470. PMC3923659, F7

Two sets are given as the input: template and target. Four consecutive steps are executed to produce the output set which is composed of the structures of protein-protein complexes predicted to have the lowest binding energies. In this figure, the template set contains only one member for visualization simplicity, but it is important to note that the default template set of the algorithm is composed of 7922 interface members.
